IL-1_signaling(through_JNK_cascade)(canonical) ( IL-1 signaling pathway (through JNK cascade) )

Organism: Homo sapiens
Source: INOH (Pathway Commons 12) MI0027672

Contains the pathways:
- JNK cascade ( IL-1 signaling pathway (through JNK cascade) )
- JNK cascade ( IL-1 signaling pathway (through JNK cascade) )
- regulation of target gene expression by AP-1 ( IL-1 signaling pathway (through JNK cascade) )
- JNK cascade ( IL-1 signaling pathway (through JNK cascade) )

Evidence (PubMed): 12217523, 12893815, 12620219

Steps in order:

(1) Binding
Reaction: IL-1 [extrinsic component of external side of plasma membrane] + IL-1R (IL-1RI:IL-1RAcP) [integral component of plasma membrane] → IL-1:IL-1R [plasma membrane]
Where:
  IL-1: any of IL1A, IL1B
  IL-1R (IL-1RI:IL-1RAcP) = complex of IL-1RI, IL-1R AcP
  IL-1RI: any of IL1R1
  IL-1R AcP: any of IL1RAP
  IL-1:IL-1R = complex of IL-1R (IL-1RI:IL-1RAcP), IL-1
Evidence (PubMed): 10854325
Leads to: step 2, step 4

(2) Binding
Reaction: MyD88 [cytosol] + IL-1:IL-1R [plasma membrane] → IL-1:IL-1R (IL-1RI:IL-1RAcP):MyD88 {form 2} [plasma membrane]
Where:
  MyD88: any of MYD88
  IL-1:IL-1R (IL-1RI:IL-1RAcP):MyD88 {form 2} = complex of IL-1:IL-1R, MyD88 dimer, MyD88 dimer
  MyD88 dimer = complex of MyD88, MyD88
Evidence (PubMed): 12893815, 12620219, 10854325
Leads to: step 3

(3) Binding
Reaction: IL-1:IL-1R (IL-1RI:IL-1RAcP):MyD88 {form 2} [plasma membrane] + IRAK-4 [cytosol] → IL-1:IL-1R (IL-1RI:IL-1RAcP):MyD88 {form 1} [plasma membrane]
Where:
  IRAK-4: any of IRAK4
  IL-1:IL-1R (IL-1RI:IL-1RAcP):MyD88 {form 1} = complex of MyD88 dimer, MyD88 dimer, IRAK-4, IL-1:IL-1R
Evidence (PubMed): 12217523, 12893815, 12620219
Leads to: step 5

(4) Binding
Reaction: IL-1:IL-1R [plasma membrane] + Tollip:IRAK-1 [cytosol] → IL-1:IL-1R (IL-1RI:IL-1RAcP):Tollip:IRAK-1 [plasma membrane]
Where:
  Tollip:IRAK-1 = complex of Tollip, IRAK-1
  Tollip: any of TOLLIP
  IRAK-1: any of IRAK1
  IL-1:IL-1R (IL-1RI:IL-1RAcP):Tollip:IRAK-1 = complex of IL-1:IL-1R, IRAK-1, Tollip
Evidence (PubMed): 10854325, 12893815, 12620219
Leads to: step 5

(5) Binding
Reaction: IL-1:IL-1R (IL-1RI:IL-1RAcP):Tollip:IRAK-1 + IL-1:IL-1R (IL-1RI:IL-1RAcP):MyD88 {form 1} → IL-1:IL-1R (IL-1RI:IL-1RAcP):MyD88:IRAK-4:IRAK-1:Tollip {form 2}
Location: plasma membrane
Where:
  IL-1:IL-1R (IL-1RI:IL-1RAcP):MyD88:IRAK-4:IRAK-1:Tollip {form 2} = complex of IL-1:IL-1R, IRAK-4, IRAK-1, MyD88 dimer, MyD88 dimer, Tollip
Evidence (PubMed): 12217523, 12893815, 12620219
Leads to: step 6

(6) Phosphorylation
Reaction: IRAK-1 + IRAK-1 → IRAK-1_p {phosphorylated} + IRAK-1_p {phosphorylated}
Location: extrinsic component of cytoplasmic side of plasma membrane
Enzyme or catalyst: IRAK-4
Where:
  IRAK-1_p: any of IRAK1
Evidence (PubMed): 12217523, 12893815, 12620219
Leads to: step 7

(7) Binding
Reaction: TRAF6 [cytosol] + IL-1:IL-1R (IL-1RI:IL-1RAcP):MyD88:IRAK-4:IRAK-1_p:Tollip {form 1} [plasma membrane] + IL-1:IL-1R (IL-1RI:IL-1RAcP):MyD88:IRAK-4:IRAK-1_p:Tollip {form 1} [plasma membrane] → IL-1:IL-1R (IL-1RI:IL-1RAcP):MyD88:IRAK-4:IRAK-1_p:Tollip:TRAF6 [plasma membrane] + IL-1:IL-1R (IL-1RI:IL-1RAcP):MyD88:IRAK-4:IRAK-1_p:Tollip:TRAF6 [plasma membrane]
Where:
  TRAF6: any of TRAF6
  IL-1:IL-1R (IL-1RI:IL-1RAcP):MyD88:IRAK-4:IRAK-1_p:Tollip {form 1} = complex of IRAK-1_p {phosphorylated}, IL-1:IL-1R, MyD88 dimer, Tollip, IRAK-4
  IL-1:IL-1R (IL-1RI:IL-1RAcP):MyD88:IRAK-4:IRAK-1_p:Tollip:TRAF6 = complex of MyD88 dimer, IRAK-1_p {phosphorylated}, IRAK-4, TRAF6, Tollip, IL-1:IL-1R
Evidence (PubMed): 12242293, 12893815, 12620219
Leads to: step 8

(8) Dissociation
Reaction: IL-1:IL-1R (IL-1RI:IL-1RAcP):MyD88:IRAK-4:IRAK-1_p:Tollip:TRAF6 [plasma membrane] + IL-1:IL-1R (IL-1RI:IL-1RAcP):MyD88:IRAK-4:IRAK-1_p:Tollip:TRAF6 [plasma membrane] → TRAF6:IRAK-1_p {form 2} [extrinsic component of cytoplasmic side of plasma membrane] + IL-1:IL-1R (IL-1RI:IL-1RAcP):MyD88:IRAK-4:Tollip [plasma membrane] + IL-1:IL-1R (IL-1RI:IL-1RAcP):MyD88:IRAK-4:Tollip [plasma membrane]
Where:
  TRAF6:IRAK-1_p {form 2} = complex of TRAF6, IRAK-1_p {phosphorylated}, IRAK-1_p {phosphorylated}
  IL-1:IL-1R (IL-1RI:IL-1RAcP):MyD88:IRAK-4:Tollip = complex of IL-1:IL-1R, IRAK-4, MyD88 dimer, Tollip
Evidence (PubMed): 12242293, 12620219, 12893815
Leads to: step 9

(9) Binding
Reaction: TRAF6:IRAK-1_p {form 2} + TAK1:TAB1:TAB2 complex → TRAF6:IRAK-1_p:TAK1:TAB1:TAB2 complex {form 3}
Location: extrinsic component of cytoplasmic side of plasma membrane
Where:
  TAK1:TAB1:TAB2 complex = complex of TAK1, TAB1, TAB2
  TAK1: family of Homo sapiens MAP3K7; Caenorhabditis elegans mom-4
  TAB1: any of TAB1
  TAB2: any of TAB2
  TRAF6:IRAK-1_p:TAK1:TAB1:TAB2 complex {form 3} = complex of IRAK-1_p {phosphorylated}, TAB1, TAB2, TAK1, TRAF6, IRAK-1_p {phosphorylated}
Evidence (PubMed): 12242293, 12620219, 12893815
Leads to: step 10

(10) Phosphorylation
Reaction: TAK1 + TAB2 → TAK1_p {phosphorylated} + TAB2_p {phosphorylated}
Location: extrinsic component of cytoplasmic side of plasma membrane
Where:
  TAK1_p: family of Homo sapiens MAP3K7; Caenorhabditis elegans mom-4
  TAB2_p: any of TAB2
Evidence (PubMed): 12242293, 12893815, 12620219
Leads to: step 11

(11) Dissociation
Reaction: TRAF6:IRAK-1_p:TAK1:TAB1:TAB2 complex {form 2} → IRAK-1_p {phosphorylated} + TRAF6:TAK1:TAB1:TAB2 complex
Location: extrinsic component of cytoplasmic side of plasma membrane
Where:
  TRAF6:IRAK-1_p:TAK1:TAB1:TAB2 complex {form 2} = complex of TAB2_p {phosphorylated}, TAB1, TRAF6, IRAK-1_p {phosphorylated}, TAK1_p {phosphorylated}
  TRAF6:TAK1:TAB1:TAB2 complex = complex of TRAF6, TAK1_p {phosphorylated}, TAB2_p {phosphorylated}, TAB1
Evidence (PubMed): 12893815, 12242293, 12620219
Leads to: step 12, step 16

(12) Translocation
Reaction: TRAF6:TAK1:TAB1:TAB2 complex [extrinsic component of cytoplasmic side of plasma membrane] → TRAF6:TAK1:TAB1:TAB2 complex [cytosol]
Evidence (PubMed): 12242293, 12893815, 12620219
Leads to: step 13

(13) Binding
Reaction: TRAF6:TAK1:TAB1:TAB2 complex + E2 Ubiquitin ligase (Ubc13:Uev1A) → TRAF6:TAK1:TAB1:TAB2 :E2 Ubiquitin ligase (Ubc13:Uev1A) {form 1}
Location: cytosol
Where:
  E2 Ubiquitin ligase (Ubc13:Uev1A) = complex of Uev1A, Ubc13
  Uev1A: any of UBE2V1
  Ubc13: any of UBE2N
  TRAF6:TAK1:TAB1:TAB2 :E2 Ubiquitin ligase (Ubc13:Uev1A) {form 1} = complex of TAB1, TAB2_p {phosphorylated}, TAK1_p {phosphorylated}, TRAF6:E2 Ubiquitin ligase (Ubc13:Uev1A) {form 2}, TRAF6:E2 Ubiquitin ligase (Ubc13:Uev1A) {form 2}
  TRAF6:E2 Ubiquitin ligase (Ubc13:Uev1A) {form 2} = complex of TRAF6, Uev1A, Ubc13
Evidence (PubMed): 12217523, 12620219, 12893815
Leads to: step 14

(14) Ubiquitination
Reaction: TRAF6 + TRAF6 → TRAF6_Ub {ubiquitinated}
Location: cytosol
Enzyme or catalyst: TRAF6:E2 Ubiquitin ligase (Ubc13:Uev1A) {form 2}
Where:
  TRAF6_Ub: any of TRAF6
Evidence (PubMed): 11460167, 12217523, 12893815, 12620219
Leads to: step 15

(15) Molecular interaction
Reaction: TAK1_p {phosphorylated} → TAK1_p_act {phosphorylated}
Location: cytosol
Regulated by: TRAF6_Ub {ubiquitinated}
Where:
  TAK1_p_act: family of Homo sapiens MAP3K7; Caenorhabditis elegans mom-4
Evidence (PubMed): 12217523, 11460167, 12620219, 12893815

(16) Ubiquitination reaction
Reaction: IRAK-1_p {phosphorylated} → IRAK-1_p_ub {ubiquitinated, phosphorylated}
Location: extrinsic component of cytoplasmic side of plasma membrane
Where:
  IRAK-1_p_ub: any of IRAK1
Evidence (PubMed): 10373513, 12893815, 12620219
Leads to: step 17

(17) Proteasome degradation
Reaction: IRAK-1_p_ub {ubiquitinated, phosphorylated} → (degraded)
Location: extrinsic component of cytoplasmic side of plasma membrane
Enzyme or catalyst: 26S proteasome
Evidence (PubMed): 12893815, 9261174, 12620219

Genes (sub-pathways included) (35): IGS_0000010, IGS_0000011, IGS_0000037, IL1A, IL1B, IL1R1, IL1RAP, IMR_0100839, IRAK1, IRAK4, JUN, MAP2K1, MAP2K2, MAP2K3, MAP2K4, MAP2K5, MAP2K6, MAP2K7, MAP3K7, MAPK10, MAPK11, MAPK12, MAPK13, MAPK14, MAPK8, MAPK9, MYD88, NFKB1, RELA, TAB1, TAB2, TOLLIP, TRAF6, UBE2N, UBE2V1
Caenorhabditis elegans genes: mom-4